SF1: pathway-derived functional interactions
Reactome functional interaction network. Organism: Homo sapiens.

SF1 acts on [catalysis, shared input] CCAR1, CDC40, CHERP, DDX42, DDX46, DHX15, DNAJC8, PHF5A, PPP1R8, PUF60, RBM17, RBM5, SF3A1, SF3A2, SF3A3, SF3B1, SF3B2, SF3B3, SF3B4, SF3B5, SF3B6, SMNDC1, SNRPA1, SNRPB2, SNRPN, TCERG1, U2SURP.
SF1 acts on and is acted on by [catalysis, same complex, shared input] SNRPB, SNRPD1, SNRPD2, SNRPD3, SNRPE, SNRPF, SNRPG.
SF1 is functionally linked, without direction, to [same complex, shared input] DDX5, DHX9, FUS, GTF2F1, GTF2F2, HNRNPA1, HNRNPA2B1, HNRNPA3, HNRNPC, HNRNPD, HNRNPF, HNRNPH1, HNRNPH2, HNRNPK, HNRNPL, HNRNPM, HNRNPR, HNRNPU, HTATSF1, LUC7L3, NCBP1, NCBP2, PCBP1, PCBP2, POLR2A, POLR2B, POLR2C, POLR2D, POLR2E, POLR2F, POLR2G, POLR2H, POLR2I, POLR2J, POLR2K, POLR2L, PRPF40A, PTBP1, RBM10, RBM25, RBM39, RBM7, RBMX, SNRNP70, SNRPA, SNRPC, SRRM2, SRRT, SRSF1, SRSF10, SRSF11, SRSF12, SRSF2, SRSF3, SRSF4, SRSF5, SRSF6, SRSF7, SRSF8, SRSF9, SUGP1, TRA2B, U2AF1, U2AF1L4, U2AF2, YBX1.